Pathway figure: Gene networks involved in a) 'developmental disorder, ophthalmic disease, organismal injury and abnormalities' (score = 41) and b) 'cell-to-cell signaling and interaction, nervous system development and function, inflammatory disease' (score = 21)
Paper: MiR-9, miR-153 and miR-124 are down-regulated by acute exposure to cocaine in a dopaminergic cell model and may contribute to cocaine dependence. Judit Cabana-Domínguez, et al. Transl Psychiatry. 2018;8:173. PMC6117282, F2
Candidate Homo sapiens genes, from OCR of the figure and alias matching: AR, JUN, UNK, ZNF286A, VDAC3, NBPF10, MIMS2, SNTB2, KLHL27, TMED8, DDX24, VPS35, PLPP5, APH1B, GPR119, FOS, CASP3, APP, RYR3, FOXO1, CMTM2, SLC13A3, TIGD1, CFHR2, SPATA16, UNKL, IFNG, RAC1

Caption: Gene networks involved in a) 'developmental disorder, ophthalmic disease, organismal injury and abnormalities' (score = 41) and b) 'cell-to-cell signaling and interaction, nervous system development and function, inflammatory disease' (score = 21). The green and red nodes in the pathway indicate the down- and up-regulated genes, respectively
